Pathway figure: AMP-Activated Protein Kinase – A Ubiquitous Signalling Pathway with Key Roles in the Cardiovascular System
Paper: AMP-Activated Protein Kinase – A Ubiquitous Signalling Pathway with Key Roles in the Cardiovascular System. Ian P. Salt, et al. Circ Res. ;120(11):1825-1841. PMC5447810, F4
Text mining of the figure suggests these Homo sapiens genes: PRKAG3, PRKAG1, PRKAB2, SOD2, HSP90AB1, PRKAA2, PRKAG2, PRKAA1, PRKAB1, TRAP1, HSP90B1, GCH1, NOS3

Caption: AMPK activation stimulates NO synthesis via multiple mechanisms: (i) phosphorylation of eNOS at Ser633 and Ser1177; (ii) increasing Hsp90 association with eNOS; (iii) increasing BH4 concentrations via GTP cyclohydrolase I (GTPCH1); (iv) reducing superoxide synthesis via inhibition of Nox and increasing antioxidant protein (superoxide dismutase (SOD), thioredoxin and catalase) levels. NO itself is also reported to activate AMPK.
